Sco-GEM: galactitol degradation
Organism: Streptomyces coelicolor A3(2)
1 reaction.
The model file names no subsystems; reactions are grouped by the subsystem or pathway that their identifiers have in BiGG, VMH, KEGG or MetaCyc, so a group may be only a fragment of its pathway.

1. Tagatose-6-phosphate isomerase (spontaneous) (TAG6ISOs)
   D-Tagatose 6-phosphate <=> keto-D-tagatose6-phosphate  (cytoplasm)